Reaction: 3-(4-hydroxyphenyl)pyruvate + glycine = glyoxylate + L-tyrosine
Mass and charge balanced.
Compounds:
- 3-(4-hydroxyphenyl)pyruvate (MNXM153; chebi:36242), C9H7O4, charge -1, SMILES O=C([O-])C(=O)CC1=CC=C(O)C=C1
- glycine (MNXM29; chebi:57305), C2H5NO2, charge 0, SMILES [NH3+]CC(=O)[O-]
- glyoxylate (MNXM69; chebi:36655), C2HO3, charge -1, SMILES O=CC(=O)[O-]
- L-tyrosine (MNXM76; chebi:58315), C9H11NO3, charge 0, SMILES [NH3+][C@@H](CC1=CC=C(O)C=C1)C(=O)[O-]

The same reaction in each source database:
- Rhea: L-tyrosine + glyoxylate = 3-(4-hydroxyphenyl)pyruvate + glycine
- SABIO-RK: L-Tyrosine + Glyoxylate = Glycine + 3-(4-Hydroxyphenyl)pyruvate

Names: kynurenine--oxoglutarate transaminase
EC numbers: 2.6.1.7 (kynurenine--oxoglutarate transaminase)
Source identifiers: Rhea 69116, SABIO-RK 13948
MetaNetX MNXR132486
